Pathway: Secondary metabolite biosynthesis
Organism: Aspergillus nidulans (strain FGSC A4 / ATCC 38163 / CBS 112.46 / NRRL 194 / M139) (Emericella nidulans) (part 1 of 4)

Class: Secondary metabolite biosynthesis

Member: Highly reducing polyketide synthase AN6791, gene AN6791, UniProt Q5AY39, EC 2.3.1.-
  Cofactors: pantetheine 4'-phosphate
  Function: Highly reducing polyketide synthase; part of a cluster that mediates the biosynthesis of a yet undetermined secondary metabolite (Probable) (PubMed:39334518). With esterase AN6793, produces a pathway intermediate compound with molecular weight 258 (PubMed:39334518).
  Evidence for the pathway: experimental (PMID:39334518)
Member: Esterase AN6793, gene AN6793, UniProt Q5AY37, EC 3.1.-.-
  Function: Esterase; part of a cluster that mediates the biosynthesis of a yet undetermined secondary metabolite (PubMed:39334518). With the HR-PKS AN6791, produces a pathway intermediate compound with molecular weight 258 (PubMed:39334518).
  Evidence for the pathway: experimental (PMID:39334518)
Member: Iterative polyketide synthase afoE, gene afoE, UniProt Q5BEJ6, EC 2.3.1.-
  (3E,5E,7S)-5,7-dimethyl-2-oxonona-3,5-dienyl-[ACP] + 4 malonyl-CoA + AH2 + S-adenosyl-L-methionine + 3 H(+) => 6-[(3E,5E,7S)-5,7-dimethyl-2-oxonona-3,5-dienyl]-2,4-dihydroxy-3-methylbenzaldehyde + holo-[ACP] + A + S-adenosyl-L-homocysteine + 4 CO2 + 4 CoA + H2O [RHEA:64512] PMID:22510154
  Cofactors: pantetheine 4'-phosphate
  Function: Iterative polyketide synthase; part of the gene cluster that mediates the biosynthesis of asperfuranone, a probable antitumor agent (PubMed:19199437). The polyketide synthase afoG is responsible for producing the 3,5-dimethyloctadienone moiety from acetyl-CoA, three malonyl-CoA, and two S-adenosyl methionines (SAM) (PubMed:19199437). The 3,5-dimethyloctadienone moiety is then loaded onto the SAT domain of afoE and extended with four malonyl-CoA and one SAM, which leads to the formation of 2,4-dihydroxy-6-(5,7-dimethyl-2-oxo-trans-3-trans-5-nonadienyl)-3-methylbenzaldehyde (compound 2) after reductive release and aldol condensation (PubMed:19199437, PubMed:22510154). AfoD is the next enzyme in the biosynthesis sequence and hydroxylates the side chain at the benzylic position of compound 2 (PubMed:19199437). After benzylic hydroxylation, a furan ring is formed after five-member ring hemiacetal formation and water elimination (PubMed:19199437). AfoF and afoC are proposed to oxidize the R-diketone proton and to reduce the unconjugated carbonyl group, respectively, to generate asperfuranone (PubMed:19199437). Since no intermediates could be isolated from afoF and afoC deletants, the sequence of these two enzymes is not fully understood (PubMed:19199437). Moreover, since afoC deletant still produces a small amount of asperfuranone, other endogenous oxidoreductases might catalyze the same reaction with much less efficiency (PubMed:19199437).
  Evidence for the pathway: experimental (PMID:19199437, PMID:22510154)
Member: Hybrid PKS-NRPS synthetase apdA, gene apdA, UniProt Q5ATG8, EC 2.3.1.-, 6.3.2.-
  Function: Hybrid PKS-NRPS synthetase; part of the gene cluster that mediates the biosynthesis of aspyridones (PubMed:17369821, PubMed:20828130, Ref.5). The polyketide-amino acid backbone preaspyridone A is first assembled by the PKS-NRPS hybrid apdA (PubMed:17369821, PubMed:20828130). The assembly of preaspyridone A is initiated by loading of malonyl-CoA onto apdA, followed by decarboxylation to yield the acetyl starter unit (PubMed:20828130). The growing polyketide chain then elongates into a tetraketide (PubMed:20828130). The adpA PKS module catalyzes three Claisen condensations, as well as beta-keto processing and methylation (PubMed:17369821, PubMed:20828130). Alpha-methylation step during polyketide synthesis is a prerequisite and a key checkpoint for chain transfer between PKS and NRPS modules (PubMed:25494235). The downstream NRPS module contains the condensation (C), adenylation (A), and thiolation (T) domains and catalyzes the incorporation of tyrosine via the formation of the L-tyrosinyl-thioester and the amide linkage between L-tyrosinyl-thioester and the tetraketide (PubMed:20828130). The bimodular assembly line is terminated with a reductase (R) domain that facilitates formation and release of the tetramic acid product (PubMed:20828130). Because apdA lacks a designated enoylreductase (ER) domain, the required activity is provided the enoyl reductase apdC (PubMed:17369821, PubMed:20828130, Ref.5). ApdC appears to operate with different stereoselectivity in different PKS cycle (Ref.5). Combined with apdC, apdA is proposed to synthesize preaspyridone A via about 20 enzymatic steps (PubMed:20828130). A number of oxidative steps performed successively by the cytochrome P450 monooxygenases apdE and apdB are required for the conversion of preaspyridone A to aspyridone A (PubMed:17369821). The cytochrome P450 monooxygenase apdE is responsible for the oxidative dephenylation of preaspyridone A (Ref.5). Finally, the predicted FAD-dependent monooxygenase apdD and the acyl-CoA dehydrogenase apdG may be involved in the transformation of aspyridone A into aspyridone B (Probable) (PubMed:17369821).
  Evidence for the pathway: experimental (PMID:17369821, PMID:20828130)
Member: Cytochrome P450 monooxygenase apdB, gene apdB, UniProt Q5ATH2, EC 1.-.-.-
  Cofactors: heme
  Location: Membrane; Single-pass membrane protein
  Function: Cytochrome P450 monooxygenase; part of the gene cluster that mediates the biosynthesis of aspyridones (PubMed:17369821, Ref.5). The polyketide-amino acid backbone preaspyridone A is first assembled by the PKS-NRPS hybrid apdA (PubMed:17369821, PubMed:20828130). The assembly of preaspyridone A is initiated by loading of malonyl-CoA onto apdA, followed by decarboxylation to yield the acetyl starter unit (PubMed:20828130). The growing polyketide chain then elongates into a tetraketide (PubMed:20828130). The adpA PKS module catalyzes three Claisen condensations, as well as beta-keto processing and methylation (PubMed:17369821, PubMed:20828130). Alpha-methylation step during polyketide synthesis is a prerequisite and a key checkpoint for chain transfer between PKS and NRPS modules (PubMed:25494235). The downstream NRPS module contains the condensation (C), adenylation (A), and thiolation (T) domains and catalyzes the incorporation of tyrosine via the formation of the L-tyrosinyl-thioester and the amide linkage between L-tyrosinyl-thioester and the tetraketide (PubMed:20828130). The bimodular assembly line is terminated with a reductase (R) domain that facilitates formation and release of the tetramic acid product (PubMed:20828130). Because apdA lacks a designated enoylreductase (ER) domain, the required activity is provided the enoyl reductase apdC (PubMed:17369821, PubMed:20828130, Ref.5). ApdC appears to operate with different stereoselectivity in different PKS cycle (Ref.5). Combined with apdC, apdA is proposed to synthesize preaspyridone A via about 20 enzymatic steps (PubMed:20828130). A number of oxidative steps performed successively by the cytochrome P450 monooxygenases apdE and apdB are required for the conversion of preaspyridone A to aspyridone A (PubMed:17369821). The cytochrome P450 monooxygenase apdE is responsible for the oxidative dephenylation of preaspyridone A (Ref.5). Finally, the predicted FAD-dependent monooxygenase apdD and the acyl-CoA dehydrogenase apdG may be involved in the transformation of aspyridone A into aspyridone B (Probable) (PubMed:17369821).
  Evidence for the pathway: experimental (PMID:17369821)
Member: Trans-enoyl reductase apdC, gene apdC, UniProt Q5ATH1, EC 1.-.-.-
  Function: Trans-enoyl reductase; part of the gene cluster that mediates the biosynthesis of aspyridones (PubMed:17369821, PubMed:20828130, Ref.5). The polyketide-amino acid backbone preaspyridone A is first assembled by the PKS-NRPS hybrid apdA (PubMed:17369821, PubMed:20828130). The assembly of preaspyridone A is initiated by loading of malonyl-CoA onto apdA, followed by decarboxylation to yield the acetyl starter unit (PubMed:20828130). The growing polyketide chain then elongates into a tetraketide (PubMed:20828130). The adpA PKS module catalyzes three Claisen condensations, as well as beta-keto processing and methylation (PubMed:17369821, PubMed:20828130). Alpha-methylation step during polyketide synthesis is a prerequisite and a key checkpoint for chain transfer between PKS and NRPS modules (PubMed:25494235). The downstream NRPS module contains the condensation (C), adenylation (A), and thiolation (T) domains and catalyzes the incorporation of tyrosine via the formation of the L-tyrosinyl-thioester and the amide linkage between L-tyrosinyl-thioester and the tetraketide (PubMed:20828130). The bimodular assembly line is terminated with a reductase (R) domain that facilitates formation and release of the tetramic acid product (PubMed:20828130). Because apdA lacks a designated enoylreductase (ER) domain, the required activity is provided the enoyl reductase apdC (PubMed:17369821, PubMed:20828130, Ref.5). ApdC appears to operate with different stereoselectivity in different PKS cycle (Ref.5). Combined with apdC, apdA is proposed to synthesize preaspyridone A via about 20 enzymatic steps (PubMed:20828130). A number of oxidative steps performed successively by the cytochrome P450 monooxygenases apdE and apdB are required for the conversion of preaspyridone A to aspyridone A (PubMed:17369821). The cytochrome P450 monooxygenase apdE is responsible for the oxidative dephenylation of preaspyridone A (Ref.5). Finally, the predicted FAD-dependent monooxygenase apdD and the acyl-CoA dehydrogenase apdG may be involved in the transformation of aspyridone A into aspyridone B (Probable) (PubMed:17369821).
  Evidence for the pathway: experimental (PMID:17369821, PMID:20828130)
Member: FAD-dependent monooxygenase apdD, gene apdD, UniProt Q5ATH0, EC 1.-.-.-
  Cofactors: FAD
  Function: FAD-dependent monooxygenase; part of the gene cluster that mediates the biosynthesis of aspyridones (PubMed:17369821, Ref.5). The polyketide-amino acid backbone preaspyridone A is first assembled by the PKS-NRPS hybrid apdA (PubMed:17369821, PubMed:20828130). The assembly of preaspyridone A is initiated by loading of malonyl-CoA onto apdA, followed by decarboxylation to yield the acetyl starter unit (PubMed:20828130). The growing polyketide chain then elongates into a tetraketide (PubMed:20828130). The adpA PKS module catalyzes three Claisen condensations, as well as beta-keto processing and methylation (PubMed:17369821, PubMed:20828130). Alpha-methylation step during polyketide synthesis is a prerequisite and a key checkpoint for chain transfer between PKS and NRPS modules (PubMed:25494235). The downstream NRPS module contains the condensation (C), adenylation (A), and thiolation (T) domains and catalyzes the incorporation of tyrosine via the formation of the L-tyrosinyl-thioester and the amide linkage between L-tyrosinyl-thioester and the tetraketide (PubMed:20828130). The bimodular assembly line is terminated with a reductase (R) domain that facilitates formation and release of the tetramic acid product (PubMed:20828130). Because apdA lacks a designated enoylreductase (ER) domain, the required activity is provided the enoyl reductase apdC (PubMed:17369821, PubMed:20828130, Ref.5). ApdC appears to operate with different stereoselectivity in different PKS cycle (Ref.5). Combined with apdC, apdA is proposed to synthesize preaspyridone A via about 20 enzymatic steps (PubMed:20828130). A number of oxidative steps performed successively by the cytochrome P450 monooxygenases apdE and apdB are required for the conversion of preaspyridone A to aspyridone A (PubMed:17369821). The cytochrome P450 monooxygenase apdE is responsible for the oxidative dephenylation of preaspyridone A (Ref.5). Finally, the predicted FAD-dependent monooxygenase apdD and the acyl-CoA dehydrogenase apdG may be involved in the transformation of aspyridone A into aspyridone B (Probable) (PubMed:17369821).
  Evidence for the pathway: experimental (PMID:17369821)
Member: Cytochrome P450 monooxygenase apdE, gene apdE, UniProt Q5ATG9, EC 1.-.-.-
  Cofactors: heme
  Location: Membrane; Single-pass membrane protein
  Function: Cytochrome P450 monooxygenase; part of the gene cluster that mediates the biosynthesis of aspyridones (PubMed:17369821, Ref.5). The polyketide-amino acid backbone preaspyridone A is first assembled by the PKS-NRPS hybrid apdA (PubMed:17369821, PubMed:20828130). The assembly of preaspyridone A is initiated by loading of malonyl-CoA onto apdA, followed by decarboxylation to yield the acetyl starter unit (PubMed:20828130). The growing polyketide chain then elongates into a tetraketide (PubMed:20828130). The adpA PKS module catalyzes three Claisen condensations, as well as beta-keto processing and methylation (PubMed:17369821, PubMed:20828130). Alpha-methylation step during polyketide synthesis is a prerequisite and a key checkpoint for chain transfer between PKS and NRPS modules (PubMed:25494235). The downstream NRPS module contains the condensation (C), adenylation (A), and thiolation (T) domains and catalyzes the incorporation of tyrosine via the formation of the L-tyrosinyl-thioester and the amide linkage between L-tyrosinyl-thioester and the tetraketide (PubMed:20828130). The bimodular assembly line is terminated with a reductase (R) domain that facilitates formation and release of the tetramic acid product (PubMed:20828130). Because apdA lacks a designated enoylreductase (ER) domain, the required activity is provided the enoyl reductase apdC (PubMed:17369821, PubMed:20828130, Ref.5). ApdC appears to operate with different stereoselectivity in different PKS cycle (Ref.5). Combined with apdC, apdA is proposed to synthesize preaspyridone A via about 20 enzymatic steps (PubMed:20828130). A number of oxidative steps performed successively by the cytochrome P450 monooxygenases apdE and apdB are required for the conversion of preaspyridone A to aspyridone A (PubMed:17369821). The cytochrome P450 monooxygenase apdE is responsible for the oxidative dephenylation of preaspyridone A (Ref.5). Finally, the predicted FAD-dependent monooxygenase apdD and the acyl-CoA dehydrogenase apdG may be involved in the transformation of aspyridone A into aspyridone B (Probable) (PubMed:17369821).
  Evidence for the pathway: experimental (PMID:17369821)
Member: Acyl-CoA dehydrogenase apdG, gene apdG, UniProt Q5ATG5, EC 1.-.-.-
  Cofactors: FAD
  Function: Acyl-CoA dehydrogenase; part of the gene cluster that mediates the biosynthesis of aspyridones (PubMed:17369821, Ref.5). The polyketide-amino acid backbone preaspyridone A is first assembled by the PKS-NRPS hybrid apdA (PubMed:17369821, PubMed:20828130). The assembly of preaspyridone A is initiated by loading of malonyl-CoA onto apdA, followed by decarboxylation to yield the acetyl starter unit (PubMed:20828130). The growing polyketide chain then elongates into a tetraketide (PubMed:20828130). The adpA PKS module catalyzes three Claisen condensations, as well as beta-keto processing and methylation (PubMed:17369821, PubMed:20828130). Alpha-methylation step during polyketide synthesis is a prerequisite and a key checkpoint for chain transfer between PKS and NRPS modules (PubMed:25494235). The downstream NRPS module contains the condensation (C), adenylation (A), and thiolation (T) domains and catalyzes the incorporation of tyrosine via the formation of the L-tyrosinyl-thioester and the amide linkage between L-tyrosinyl-thioester and the tetraketide (PubMed:20828130). The bimodular assembly line is terminated with a reductase (R) domain that facilitates formation and release of the tetramic acid product (PubMed:20828130). Because apdA lacks a designated enoylreductase (ER) domain, the required activity is provided the enoyl reductase apdC (PubMed:17369821, PubMed:20828130, Ref.5). ApdC appears to operate with different stereoselectivity in different PKS cycle (Ref.5). Combined with apdC, apdA is proposed to synthesize preaspyridone A via about 20 enzymatic steps (PubMed:20828130). A number of oxidative steps performed successively by the cytochrome P450 monooxygenases apdE and apdB are required for the conversion of preaspyridone A to aspyridone A (PubMed:17369821). The cytochrome P450 monooxygenase apdE is responsible for the oxidative dephenylation of preaspyridone A (Ref.5). Finally, the predicted FAD-dependent monooxygenase apdD and the acyl-CoA dehydrogenase apdG may be involved in the transformation of aspyridone A into aspyridone B (Probable) (PubMed:17369821).
  Evidence for the pathway: experimental (PMID:17369821)
Member: Non-reducing polyketide synthase aptA, gene aptA, UniProt Q5B0D0, EC 2.3.1.-
  holo-[ACP] + 8 malonyl-CoA + acetyl-CoA + 8 H(+) => 3,6,8,9-tetrahydroxy-1-oxo-3-(2-oxopropyl)-1,2,3,4-tetrahydroanthracene-2-carboxyl-[ACP] + 8 CO2 + 9 CoA + 2 H2O [RHEA:64072] PMID:20479000, PMID:21866960, PMID:18978088
  Cofactors: pantetheine 4'-phosphate
  Function: Non-reducing polyketide synthase (NRPKS); part of the gene cluster that mediates the biosynthesis of asperthecin, an anthraquinone pigment required for normal ascospore production and protection from UV light (PubMed:18978088, PubMed:20479000, PubMed:21866960, PubMed:34415047). The coordinated activities of aptA, aptB, and aptC lead to the biosynthesis of a multiply hydroxylated anthracenone, precursor of asperthecin (PubMed:21866960). The NRPKS aptA catalyzes the formation of the aromatic polyketide anthracenone from acetyl coenzyme A and eight malonyl coenzyme A molecules (PubMed:18978088, PubMed:20479000, PubMed:21866960). The PT domain od aptA specifically catalyzes the cyclization of the polyketide backbone via C6-C11 aldolcondensation (PubMed:20479000). The FAD-dependent monooxygenase aptC hydroxylates the anthracenone carboxyl thioester attached to the aptA-ACP at the C-2 position. C2-hydroxylation is essential for the Claisen cyclization of the fourth ring by aptB to afford the naphthacenedione scaffold upon alpha-hydroxylation. AptB also performs hydrolytic release of an anthracenone intermediate. Further decarboxylation and oxidation steps involving spontaneous reactions and yet unidentified enzymes lead to the formation of asperthecin (PubMed:20479000).
  Evidence for the pathway: experimental (PMID:18978088, PMID:20479000, PMID:21866960, PMID:34415047)
Member: Bifunctional metallo-beta-lactamase-type thioesterase aptB, gene aptB, UniProt Q5B0C9, EC 3.1.-.-
  2,3,6,8,9-pentahydroxy-1-oxo-3-(2-oxopropyl)-1,2,3,4-tetrahydroanthracene-2-carboxyl-[ACP] + H2O => 2,3,6,8,9-pentahydroxy-1-oxo-3-(2-oxopropyl)-1,2,3,4-tetrahydroanthracene-2-carboxylate + holo-[ACP] + H(+) [RHEA:64080] PMID:21866960
  Cofactors: Mn(2+)
  Evidence for the pathway: experimental (PMID:18978088, PMID:21866960, PMID:34415047)
Member: FAD-dependent monooxygenase aptC, gene aptC, UniProt Q5B0C8, EC 1.14.14.-
  3,6,8,9-tetrahydroxy-1-oxo-3-(2-oxopropyl)-1,2,3,4-tetrahydroanthracene-2-carboxyl-[ACP] + NADPH + O2 + H(+) => 2,3,6,8,9-pentahydroxy-1-oxo-3-(2-oxopropyl)-1,2,3,4-tetrahydroanthracene-2-carboxyl-[ACP] + NADP(+) + H2O [RHEA:64076] PMID:21866960
  Cofactors: FAD
  Function: FAD-dependent monooxygenase; part of the gene cluster that mediates the biosynthesis of asperthecin, an anthraquinone pigment required for normal ascospore production and protection from UV light (PubMed:18978088, PubMed:21866960, PubMed:34415047). The coordinated activities of aptA, aptB, and aptC lead to the biosynthesis of a multiply hydroxylated anthracenone, precursor of asperthecin (PubMed:21866960). The NRPKS aptA catalyzes the formation of the aromatic polyketide anthracenone from acetyl coenzyme A and eight malonyl coenzyme A molecules. The FAD-dependent monooxygenase aptC hydroxylates the anthracenone carboxyl thioester attached to the aptA-ACP at the C-2 position. C2-hydroxylation is essential for the Claisen cyclization of the fourth ring by aptB to afford the naphthacenedione scaffold upon alpha-hydroxylation. AptB also performs hydrolytic release of an anthracenone intermediate. Further decarboxylation and oxidation steps involving spontaneous reactions and yet unidentified enzymes lead to the formation of asperthecin (PubMed:21866960).
  Evidence for the pathway: experimental (PMID:18978088, PMID:21866960, PMID:34415047)
Member: Isochorismatase-like protein asqB, gene asqB, UniProt Q5AR45, EC 3.-.-.-
  [(1'E)-5'-(3',3'-dimethyloxiran-2'-yl)-3'-hydroxy-3'-methylpent-1'-en-1'-yl]-quinolinone B => yaequinolone C [RHEA:74495]
  Evidence for the pathway: curator inference (PMID:25251934)
Member: Dehydratase asqC, gene asqC, UniProt Q5AR46, EC 4.2.1.-
  [(1'E)-5'-(3',3'-dimethyloxiran-2'-yl)-3'-hydroxy-3'-methylpent-1'-en-1'-yl]-quinolinone B => (1'E,3'E)-5-(3,3-dimethyloxiran-2-yl)-3-methylhexa-1,3-dienyl-quinolinone B + H2O [RHEA:74507] PMID:28114276
  Function: Dehydratase; part of the gene cluster that mediates the biosynthesis of the aspoquinolone mycotoxins (PubMed:25251934, PubMed:28114276). Within the pathway, the dehydratase asqC catalyzes the dehydratation of the epoxide at C-3 to produce (1'E,3'E)-5-(3,3-dimethyloxiran-2-yl)-3-methylhexa-1,3-dienyl-quinolinone B (PubMed:28114276). The first step of the pathway is catalyzed by the nonribosomal peptide synthetase asqK that condenses anthranilic acid and O-methyl-L-tyrosine to produce 4'-methoxycyclopeptin. 4'-methoxycyclopeptin is then converted to 4'-methoxydehydrocyclopeptin by the ketoglutarate-dependent dioxygenase asqJ. AsqJ also converts its first product 4'-methoxydehydrocyclopeptin to 4'-methoxycyclopenin. The following conversion of 4'-methoxycyclopenin into 4'-methoxyviridicatin is catalyzed by the cyclopenase asqI. 4'-methoxyviridicatin is the precursor of quinolone natural products, and is further converted to quinolinone B. The prenyltransferase asqH1 then catalyzes the canonical Friedel-Crafts alkylation of quinolinone B with dimethylallyl cation to yield dimethylallyl quinolone, which is subjected to FAD-dependent dehydrogenation by the FAD-linked oxidoreductase asqF to yield conjugated aryl diene. The delta(3') double bond then serves as the site of the second alkylation with DMAPP catalyzed by the prenyltransferase asqH2 to yield a carbenium ion intermediate, which can be attacked by H(2)O to yield a styrenyl quinolone containing a C3'-hydroxyprenyl chain. The FAD-dependent monooxygenase asqG performs epoxidation of the terminal C7'-C8' olefin. Finally, after dehydratation of the epoxide at C3 by asqC, the quinolone epoxide rearrangement protein asqO catalyzes an enzymatic 3-exo-tet cyclization to yield the cyclopropyl-THF ring system in aspoquinolone (Probable).
  Evidence for the pathway: experimental (PMID:28114276)
Member: O-methyltransferase asqD, gene asqD, UniProt Q5AR47, EC 2.1.1.-
  Function: O-methyltransferase; part of the gene cluster that mediates the biosynthesis of the aspoquinolone mycotoxins (PubMed:25251934). The role of asqD within the aspoquinolone pathway has still to be determined (Probable). The first step of the pathway is catalyzed by the nonribosomal peptide synthetase asqK that condenses anthranilic acid and O-methyl-L-tyrosine to produce 4'-methoxycyclopeptin. 4'-methoxycyclopeptin is then converted to 4'-methoxydehydrocyclopeptin by the ketoglutarate-dependent dioxygenase asqJ. AsqJ also converts its first product 4'-methoxydehydrocyclopeptin to 4'-methoxycyclopenin. The following conversion of 4'-methoxycyclopenin into 4'-methoxyviridicatin is catalyzed by the cyclopenase asqI. 4'-methoxyviridicatin is the precursor of quinolone natural products, and is further converted to quinolinone B. The prenyltransferase asqH1 then catalyzes the canonical Friedel-Crafts alkylation of quinolinone B with dimethylallyl cation to yield dimethylallyl quinolone, which is subjected to FAD-dependent dehydrogenation by the FAD-linked oxidoreductase asqF to yield conjugated aryl diene. The delta(3') double bond then serves as the site of the second alkylation with DMAPP catalyzed by the prenyltransferase asqH2 to yield a carbenium ion intermediate, which can be attacked by H(2)O to yield a styrenyl quinolone containing a C3'-hydroxyprenyl chain. The FAD-dependent monooxygenase asqG performs epoxidation of the terminal C7'-C8' olefin. Finally, after dehydratation of the epoxide at C3 by asqC, the quinolone epoxide rearrangement protein asqO catalyzes an enzymatic 3-exo-tet cyclization to yield the cyclopropyl-THF ring system in aspoquinolone (Probable).
  Evidence for the pathway: curator inference (PMID:25251934)
Member: Short chain dehydrogenase asqE, gene asqE, UniProt Q5AR48, EC 1.1.1.1
  a primary alcohol + NAD(+) = an aldehyde + NADH + H(+) [RHEA:10736]
  a secondary alcohol + NAD(+) = a ketone + NADH + H(+) [RHEA:10740]
  Function: Short chain dehydrogenase; part of the gene cluster that mediates the biosynthesis of the aspoquinolone mycotoxins (PubMed:25251934). The role of asqE within the aspoquinolone pathway has still to be determined (Probable). The first step of the pathway is catalyzed by the nonribosomal peptide synthetase asqK that condenses anthranilic acid and O-methyl-L-tyrosine to produce 4'-methoxycyclopeptin. 4'-methoxycyclopeptin is then converted to 4'-methoxydehydrocyclopeptin by the ketoglutarate-dependent dioxygenase asqJ. AsqJ also converts its first product 4'-methoxydehydrocyclopeptin to 4'-methoxycyclopenin. The following conversion of 4'-methoxycyclopenin into 4'-methoxyviridicatin is catalyzed by the cyclopenase asqI. 4'-methoxyviridicatin is the precursor of quinolone natural products, and is further converted to quinolinone B. The prenyltransferase asqH1 then catalyzes the canonical Friedel-Crafts alkylation of quinolinone B with dimethylallyl cation to yield dimethylallyl quinolone, which is subjected to FAD-dependent dehydrogenation by the FAD-linked oxidoreductase asqF to yield conjugated aryl diene. The delta(3') double bond then serves as the site of the second alkylation with DMAPP catalyzed by the prenyltransferase asqH2 to yield a carbenium ion intermediate, which can be attacked by H(2)O to yield a styrenyl quinolone containing a C3'-hydroxyprenyl chain. The FAD-dependent monooxygenase asqG performs epoxidation of the terminal C7'-C8' olefin. Finally, after dehydratation of the epoxide at C3 by asqC, the quinolone epoxide rearrangement protein asqO catalyzes an enzymatic 3-exo-tet cyclization to yield the cyclopropyl-THF ring system in aspoquinolone (Probable).
  Evidence for the pathway: curator inference (PMID:25251934)
Member: FAD-dependent monooxygenase asqG, gene asqG, UniProt Q5AR50, EC 1.-.-.-
  [(1'E)-3'-hydroxy-3',7'-dimethylocta-1',6'-dien-1'-yl]-quinolinone B + NADPH + O2 + H(+) => [(1'E)-5'-(3',3'-dimethyloxiran-2'-yl)-3'-hydroxy-3'-methylpent-1'-en-1'-yl]-quinolinone B + NADP(+) + H2O [RHEA:74011] PMID:28114276
  Cofactors: FAD
  Location: Membrane; Multi-pass membrane protein
  Evidence for the pathway: experimental (PMID:28114276)
Member: FAD-linked oxidoreductase asqF, gene asqH, UniProt Q5AR49, EC 1.1.99.-
  peniprequinolone + A => yaequinolone E + AH2 [RHEA:74003]
  Cofactors: FAD
  Function: FAD-linked oxidoreductase; part of the gene cluster that mediates the biosynthesis of the aspoquinolone mycotoxins (PubMed:25251934). Within the pathway, asqF performs FAD-dependent dehydrogenation of the dimethylallyl quinolone peniprequinolone to yield the conjugated aryl diene yaequinolone E (By similarity). The first step of the pathway is catalyzed by the nonribosomal peptide synthetase asqK that condenses anthranilic acid and O-methyl-L-tyrosine to produce 4'-methoxycyclopeptin. 4'-methoxycyclopeptin is then converted to 4'-methoxydehydrocyclopeptin by the ketoglutarate-dependent dioxygenase asqJ. AsqJ also converts its first product 4'-methoxydehydrocyclopeptin to 4'-methoxycyclopenin. The following conversion of 4'-methoxycyclopenin into 4'-methoxyviridicatin is catalyzed by the cyclopenase asqI. 4'-methoxyviridicatin is the precursor of quinolone natural products, and is further converted to quinolinone B. The prenyltransferase asqH1 then catalyzes the canonical Friedel-Crafts alkylation of quinolinone B with dimethylallyl cation to yield dimethylallyl quinolone, which is subjected to FAD-dependent dehydrogenation by the FAD-linked oxidoreductase asqF to yield conjugated aryl diene. The delta(3') double bond then serves as the site of the second alkylation with DMAPP catalyzed by the prenyltransferase asqH2 to yield a carbenium ion intermediate, which can be attacked by H(2)O to yield a styrenyl quinolone containing a C3'-hydroxyprenyl chain. The FAD-dependent monooxygenase asqG performs epoxidation of the terminal C7'-C8' olefin. Finally, after dehydratation of the epoxide at C3 by asqC, the quinolone epoxide rearrangement protein asqO catalyzes an enzymatic 3-exo-tet cyclization to yield the cyclopropyl-THF ring system in aspoquinolone (Probable).
  Evidence for the pathway: curator inference (PMID:25251934)
Member: Prenyltransferase asqH1, gene asqH1, UniProt C8VJQ1, EC 2.5.1.-
  quinolinone B + dimethylallyl diphosphate => peniprequinolone + diphosphate [RHEA:73999]
  Function: Prenyltransferase; part of the gene cluster that mediates the biosynthesis of the aspoquinolone mycotoxins (PubMed:25251934). Within the pathway, the prenyltransferase asqH1 catalyzes the canonical Friedel-Crafts alkylation of quinolinone B with dimethylallyl cation to yield dimethylallyl quinolone (By similarity). The first step of the pathway is catalyzed by the nonribosomal peptide synthetase asqK that condenses anthranilic acid and O-methyl-L-tyrosine to produce 4'-methoxycyclopeptin. 4'-methoxycyclopeptin is then converted to 4'-methoxydehydrocyclopeptin by the ketoglutarate-dependent dioxygenase asqJ. AsqJ also converts its first product 4'-methoxydehydrocyclopeptin to 4'-methoxycyclopenin. The following conversion of 4'-methoxycyclopenin into 4'-methoxyviridicatin is catalyzed by the cyclopenase asqI. 4'-methoxyviridicatin is the precursor of quinolone natural products, and is further converted to quinolinone B. The prenyltransferase asqH1 then catalyzes the canonical Friedel-Crafts alkylation of quinolinone B with dimethylallyl cation to yield dimethylallyl quinolone, which is subjected to FAD-dependent dehydrogenation by the FAD-linked oxidoreductase asqF to yield conjugated aryl diene. The delta(3') double bond then serves as the site of the second alkylation with DMAPP catalyzed by the prenyltransferase asqH2 to yield a carbenium ion intermediate, which can be attacked by H(2)O to yield a styrenyl quinolone containing a C3'-hydroxyprenyl chain. The FAD-dependent monooxygenase asqG performs epoxidation of the terminal C7'-C8' olefin. Finally, after dehydratation of the epoxide at C3 by asqC, the quinolone epoxide rearrangement protein asqO catalyzes an enzymatic 3-exo-tet cyclization to yield the cyclopropyl-THF ring system in aspoquinolone (Probable).
  Evidence for the pathway: curator inference (PMID:25251934)
Member: Prenyltransferase asqH2, gene asqH2, UniProt C8VJQ0, EC 2.5.1.-
  yaequinolone E + dimethylallyl diphosphate + H2O => [(1'E)-3'-hydroxy-3',7'-dimethylocta-1',6'-dien-1'-yl]-quinolinone B + diphosphate [RHEA:74007]
  Function: Prenyltransferase; part of the gene cluster that mediates the biosynthesis of the aspoquinolone mycotoxins (PubMed:25251934). Within the pathway, the prenyltransferase asqH2 performs the second alkylation with DMAPP at delta(3') double bond to yield a carbenium ion intermediate, which can be attacked by H(2)O to yield a styrenyl quinolone containing a C3'-hydroxyprenyl chain (By similarity). The first step of the pathway is catalyzed by the nonribosomal peptide synthetase asqK that condenses anthranilic acid and O-methyl-L-tyrosine to produce 4'-methoxycyclopeptin. 4'-methoxycyclopeptin is then converted to 4'-methoxydehydrocyclopeptin by the ketoglutarate-dependent dioxygenase asqJ. AsqJ also converts its first product 4'-methoxydehydrocyclopeptin to 4'-methoxycyclopenin. The following conversion of 4'-methoxycyclopenin into 4'-methoxyviridicatin is catalyzed by the cyclopenase asqI. 4'-methoxyviridicatin is the precursor of quinolone natural products, and is further converted to quinolinone B. The prenyltransferase asqH1 then catalyzes the canonical Friedel-Crafts alkylation of quinolinone B with dimethylallyl cation to yield dimethylallyl quinolone, which is subjected to FAD-dependent dehydrogenation by the FAD-linked oxidoreductase asqF to yield conjugated aryl diene. The delta(3') double bond then serves as the site of the second alkylation with DMAPP catalyzed by the prenyltransferase asqH2 to yield a carbenium ion intermediate, which can be attacked by H(2)O to yield a styrenyl quinolone containing a C3'-hydroxyprenyl chain. The FAD-dependent monooxygenase asqG performs epoxidation of the terminal C7'-C8' olefin. Finally, after dehydratation of the epoxide at C3 by asqC, the quinolone epoxide rearrangement protein asqO catalyzes an enzymatic 3-exo-tet cyclization to yield the cyclopropyl-THF ring system in aspoquinolone (Probable).
  Evidence for the pathway: curator inference (PMID:25251934)
